Tetrahydrofolate interconversion in Clostridioides difficile (strain 630) (Peptoclostridium difficile)

Class: One-carbon metabolism

Member: Formate--tetrahydrofolate ligase, gene fhs (CD630_07180), UniProt Q189R2, EC 6.3.4.3
  (6S)-5,6,7,8-tetrahydrofolate + formate + ATP = (6R)-10-formyltetrahydrofolate + ADP + phosphate [RHEA:20221]
  Evidence for the pathway: by sequence model
Member: Bifunctional protein FolD, gene folD (CD630_07200), UniProt Q189R8, EC 1.5.1.5, 3.5.4.9
  (6R)-5,10-methylene-5,6,7,8-tetrahydrofolate + NADP(+) = (6R)-5,10-methenyltetrahydrofolate + NADPH [RHEA:22812]
  (6R)-5,10-methenyltetrahydrofolate + H2O = (6R)-10-formyltetrahydrofolate + H(+) [RHEA:23700]
  Evidence for the pathway: by sequence model
Member: Serine hydroxymethyltransferase, gene glyA (CD630_27260), UniProt Q183G0, EC 2.1.2.1
  (6R)-5,10-methylene-5,6,7,8-tetrahydrofolate + glycine + H2O = (6S)-5,6,7,8-tetrahydrofolate + L-serine [RHEA:15481]
  Cofactors: pyridoxal 5'-phosphate
  Location: Cytoplasm
  Evidence for the pathway: by sequence model
